MNXR139592: flavanone,2-oxoglutarate:oxygen oxidoreductase (dehydrating)

Reaction: 2-oxoglutarate + (S)-pinocembrin + O2 = CO2 + succinate + chrysin + H2O
Mass and charge balanced.
Compounds:
- 2-oxoglutarate (MNXM1368744; chebi:16810), C5H4O5, charge -2, SMILES O=C([O-])CCC(=O)C(=O)[O-]
- (S)-pinocembrin (MNXM174222; chebi:28157), C15H12O4, charge 0, SMILES O=C1C[C@@H](C2=CC=CC=C2)OC2=CC(O)=CC(O)=C12
- O2 (MNXM735438; chebi:15379), O2, charge 0, SMILES O=O
- CO2 (MNXM13; chebi:16526), CO2, charge 0, SMILES O=C=O
- succinate (MNXM25; chebi:30031), C4H4O4, charge -2, SMILES O=C([O-])CCC(=O)[O-]
- chrysin (MNXM8420; chebi:75095), C15H10O4, charge 0, SMILES O=C1C=C(C2=CC=CC=C2)OC2=C1C(O)=CC(O)=C2
- H2O (WATER; mnx:WATER), H2O, charge 0, SMILES [H]O[H]
EC numbers: 1.14.11.22 (Transferred entry: 1.14.20.5); 1.14.20.5 (flavone synthase I)

The same reaction in each source database:
- KEGG R08081 (flavanone,2-oxoglutarate:oxygen oxidoreductase (dehydrating)): Pinocembrin + 2-Oxoglutarate + Oxygen <=> Chrysin + Succinate + CO2 + H2O
- MetaCyc RXN-8379: (2S)-pinocembrin + dioxygen + 2-oxoglutarate => chrysin + succinate + H2O + CO2
- ModelSEED rxn07870 (flavanone,2-oxoglutarate:oxygen oxidoreductase (dehydrating); R08081): O2 + 2-Oxoglutarate + Pinocembrin = H2O + CO2 + Succinate + H+ + Chrysin
